# MALITSKY_MYB29_UP

Organism: Arabidopsis thaliana
Source: PlantGSEA

Up-regulated genes in MYB29 (Table S4 PubmedID:18829985)

In this study, transcriptomics and metabolomics Data were integrated in order to examine the regulation of glucosinolate (GS) biosynthesis in Arabidopsis (Arabidopsis thaliana) and its interface with pathways of primary metabolism. Our genetic material for analyses were transgenic plants overexpressing members of two clades of genes (ALTERED TRYPTOPHAN REGULatION1 [atR1]-like and MYB28-like) that regulate the aliphatic and indole GS biosynthetic pathways (AGs and IGs, respectively). We show that activity of these regulators is not restricted to the metabolic space surrounding GS biosynthesis but is tightly linked to more distal metabolic networks of primary metabolism. This suggests that with similarity to the regulators we have investigated here, other factors controlling pathways of secondary metabolism might also control core pathways of central metabolism. The relatively broad view of transcripts and metabolites altered in transgenic plants overexpressing the different factors underlined novel links of GS metabolism to additional metabolic pathways, including those of jasmonic acid, folate, benzoic acid, and various phenylpropanoids. It also revealed transcriptional and metabolic hubs in the "distal" network of metabolic pathways supplying precursors to GS biosynthesis and that overexpression of the atR1-like clade genes has a much broader effect on the metabolism of indolic compounds than described previously. While the reciprocal, negative cross talk between the methionine and tryptophan pathways that generate GSs in Arabidopsis has been suggested previously, we now show that it is not restricted to AGs and IGs but includes additional metabolites, such as the phytoalexin camalexin. Combining the profiling Data of transgenic lines with gene expression correlation analysis allowed us to propose a model of how the balance in the metabolic network is maintained by the GS biosynthesis regulators. It appears that atR1/MYB34 is an important mediator between the gene activities of the two clades. While it is very similar to the atR1-like clade members in terms of downstream gene targets, its expression is highly correlated with that of the MYB28-like clade members. Finally, we used the unique transgenic plants obtained here to show that AGs are likely more potent deterrents of the whitefly Bemisia tabaci compared with IGs. The influence on insect behavior raises an important question for future investigation of the functional aspect of our initial finding, which pointed to enriched expression of the MYB28-like clade genes in the abaxial domain of the Arabidopsis leaf

Genes (101):
- ASP2 (aspartate aminotransferase 2)
- PAD3 (Cytochrome P450 superfamily protein)
- AT2G45300 (RNA 3'-terminal phosphate cyclase/enolpyruvate transferase, alpha/beta)
- DHS1 (3-deoxy-D-arabino-heptulosonate 7-phosphate synthase 1)
- MTO1 (Pyridoxal phosphate (PLP)-dependent transferases superfamily protein)
- APK (APS kinase)
- MS2 (methionine synthase 2)
- c-NAD-MDH2 (Lactate/malate dehydrogenase family protein)
- SULTR4;2 (sulfate transporter 4;2)
- SHM2 (serine hydroxymethyltransferase 2)
- AT2G25450 (2-oxoglutarate (2OG) and Fe(II)-dependent oxygenase superfamily protein)
- AT1G24909 (Glutamine amidotransferase type 1 family protein)
- AT2G04400 (Aldolase-type TIM barrel family protein)
- SKL2 (shikimate kinase like 2)
- IMS2 (2-isopropylmalate synthase 2)
- CSY2 (citrate synthase 2)
- EMB1144 (chorismate synthase, putative / 5-enolpyruvylshikimate-3-phosphate phospholyase)
- CBL (cystathionine beta-lyase)
- CYP79F2 (cytochrome P450, family 79, subfamily F, polypeptide 2)
- CYP71A13 (cytochrome P450 family 71 polypeptide)
- ATMS1 (Cobalamin-independent synthase family protein)
- SULTR1;2 (sulfate transporter 1;2)
- NIT1 (nitrilase 1)
- BIO2 (Radical SAM superfamily protein)
- CYP79F1 (cytochrome p450 79f1)
- SIR (sulfite reductase)
- POP2 (Pyridoxal phosphate (PLP)-dependent transferases superfamily protein)
- ASP5 (aspartate aminotransferase 5)
- THY-2 (thymidylate synthase 2)
- SK2 (shikimate kinase 2)
- CYP83A1 (cytochrome P450, family 83, subfamily A, polypeptide 1)
- AST56 (STAS domain / Sulfate transporter family)
- MYB29 (myb domain protein 29)
- UGT74B1 (UDP-glucosyl transferase 74B1)
- PMDH1 (peroxisomal NAD-malate dehydrogenase 1)
- SUR1 (Tyrosine transaminase family protein)
- ADT1 (arogenate dehydratase 1)
- ADT4 (arogenate dehydratase 4)
- AAO3 (abscisic aldehyde oxidase 3)
- SDH1-1 (succinate dehydrogenase 1-1)
- SOX (sulfite oxidase)
- APR1 (APS reductase 1)
- SOT16 (sulfotransferase 16)
- AT5G57890 (Glutamine amidotransferase type 1 family protein)
- GLU2 (glutamate synthase 2)
- SULTR2;1 (slufate transporter 2;1)
- AT1G14810 (semialdehyde dehydrogenase family protein)
- MEE32 (dehydroquinate dehydratase, putative / shikimate dehydrogenase)
- ASA1 (anthranilate synthase alpha subunit 1)
- AT1G24807 (Glutamine amidotransferase type 1 family protein)
- ASP3 (aspartate aminotransferase 3)
- SOT17 (sulfotransferase 17)
- BIO1 (adenosylmethionine-8-amino-7-oxononanoate transaminase)
- AK3 (aspartate kinase 3)
- HMT3 (homocysteine S-methyltransferase 3)
- BIOF (biotin F)
- ASB1 (anthranilate synthase beta subunit 1)
- TSB1 (tryptophan synthase beta-subunit 1)
- CORI3 (Tyrosine transaminase family protein)
- MYB34 (myb domain protein 34)
- PAI3 (phosphoribosylanthranilate isomerase 3)
- SHM4 (serine hydroxymethyltransferase 4)
- SOT18 (desulfo-glucosinolate sulfotransferase 18)
- ICDH (isocitrate dehydrogenase)
- MYB76 (myb domain protein 76)
- SULTR4;1 (sulfate transporter 4.1)
- SHM7 (serine hydroxymethyltransferase 7)
- EDA36 (Pyridoxal phosphate (PLP)-dependent transferases superfamily protein)
- AT5G14590 (Isocitrate/isopropylmalate dehydrogenase family protein)
- NIT3 (nitrilase 3)
- TSB2 (tryptophan synthase beta-subunit 2)
- EDA9 (D-3-phosphoglycerate dehydrogenase)
- AT1G25083 (Glutamine amidotransferase type 1 family protein)
- PAI2 (phosphoribosylanthranilate isomerase 2)
- AK-HSDH II (aspartate kinase-homoserine dehydrogenase ii)
- AT1G25155 (Glutamine amidotransferase type 1 family protein)
- BCAT4 (branched-chain aminotransferase4)
- DFB (DHFS-FPGS homolog B)
- HSK (homoserine kinase)
- AT5G66120 (3-dehydroquinate synthase)
- AST91 (sulfate transporter 91)
- THY-1 (thymidylate synthase 1)
- AK-HSDH I (aspartate kinase-homoserine dehydrogenase i)
- PAI1 (phosphoribosylanthranilate isomerase 1)
- CARAB-AK-LYS (Aspartate kinase family protein)
- MAM1 (methylthioalkylmalate synthase 1)
- AKN2 (APS-kinase 2)
- NIT2 (nitrilase 2)
- APS1 (ATP sulfurylase 1)
- TRP1
- AO1
- OASC (O-acetylserine (thiol) lyase isoform C)
- SHM3 (serine hydroxymethyltransferase 3)
- APS3 (Pseudouridine synthase/archaeosine transglycosylase-like family protein)
- AT4G02610 (Aldolase-type TIM barrel family protein)
- GLT1 (NADH-dependent glutamate synthase 1)
- AOP3 (2-oxoglutarate-dependent dioxygenase)
- SERAT2;2 (serine acetyltransferase 2;2)
- APR3 (APS reductase 3)
- AT1G48860 (RNA 3'-terminal phosphate cyclase/enolpyruvate transferase, alpha/beta)
- OASB (O-acetylserine (thiol) lyase B)

Authors: Liming Lai and Xijin Ge
Collection: Literature
